Cellulose (part 14 of 17)
Mus musculus, Comparative Toxicogenomics Database, MeSH D002482

- [perfluorooctane sulfonic acid co-treated with Cellulose] results in decreased expression of SHMT1 mRNA (PMID 36331819)
- [perfluorooctane sulfonic acid co-treated with Cellulose] results in increased expression of SHMT2 mRNA (PMID 36331819)
- [perfluorooctane sulfonic acid co-treated with Cellulose] results in increased expression of SHPK mRNA (PMID 36331819)
- [perfluorooctane sulfonic acid co-treated with Cellulose] results in decreased expression of SHPRH mRNA (PMID 36331819)
- [perfluorooctane sulfonic acid co-treated with Cellulose] results in increased expression of SHQ1 mRNA (PMID 36331819)
- [perfluorooctane sulfonic acid co-treated with Cellulose] results in increased expression of SHROOM1 mRNA (PMID 36331819)
- [perfluorooctane sulfonic acid co-treated with Cellulose] results in decreased expression of SHROOM2 mRNA (PMID 36331819)
- [perfluorooctane sulfonic acid co-treated with Cellulose] results in decreased expression of SHTN1 mRNA (PMID 36331819)
- [perfluorooctane sulfonic acid co-treated with Cellulose] results in increased expression of SIAE mRNA (PMID 36331819)
- [perfluorooctane sulfonic acid co-treated with Cellulose] results in increased expression of SIAH1A mRNA (PMID 36331819)
- [perfluorooctane sulfonic acid co-treated with Cellulose] results in decreased expression of SIAH2 mRNA (PMID 36331819)
- [perfluorooctane sulfonic acid co-treated with Cellulose] results in decreased expression of SIDT2 mRNA (PMID 36331819)
- [perfluorooctane sulfonic acid co-treated with Cellulose] results in increased expression of SIGMAR1 mRNA (PMID 36331819)
- [perfluorooctane sulfonic acid co-treated with Cellulose] results in decreased expression of SIK1 mRNA (PMID 36331819)
- [perfluorooctane sulfonic acid co-treated with Cellulose] results in decreased expression of SIK2 mRNA (PMID 36331819)
- [perfluorooctane sulfonic acid co-treated with Cellulose] results in decreased expression of SIK3 mRNA (PMID 36331819)
- [perfluorooctane sulfonic acid co-treated with Cellulose] results in decreased expression of SIPA1L3 mRNA (PMID 36331819)
- [perfluorooctane sulfonic acid co-treated with Cellulose] results in increased expression of SIRPA mRNA (PMID 36331819)
- [perfluorooctane sulfonic acid co-treated with Cellulose] results in decreased expression of SIRT3 mRNA (PMID 36331819)
- [perfluorooctane sulfonic acid co-treated with Cellulose] results in increased expression of SIRT5 mRNA (PMID 36331819)
- [perfluorooctane sulfonic acid co-treated with Cellulose] results in increased expression of SIVA1 mRNA (PMID 36331819)
- [perfluorooctane sulfonic acid co-treated with Cellulose] results in increased expression of SKA1 mRNA (PMID 36331819)
- [perfluorooctane sulfonic acid co-treated with Cellulose] results in decreased expression of SKI mRNA (PMID 36331819)
- [perfluorooctane sulfonic acid co-treated with Cellulose] results in decreased expression of SKIL mRNA (PMID 36331819)
- [perfluorooctane sulfonic acid co-treated with Cellulose] results in decreased expression of SKIV2L mRNA (PMID 36331819)
- [perfluorooctane sulfonic acid co-treated with Cellulose] results in increased expression of SKP1 mRNA (PMID 36331819)
- [perfluorooctane sulfonic acid co-treated with Cellulose] results in decreased expression of SLC10A1 mRNA (PMID 36331819)
- [perfluorooctane sulfonic acid co-treated with Cellulose] results in decreased expression of SLC10A2 mRNA (PMID 36331819)
- [perfluorooctane sulfonic acid co-treated with Cellulose] results in decreased expression of SLC10A5 mRNA (PMID 36331819)
- [perfluorooctane sulfonic acid co-treated with Cellulose] results in increased expression of SLC11A1 mRNA (PMID 36331819)
- [perfluorooctane sulfonic acid co-treated with Cellulose] results in decreased expression of SLC13A3 mRNA (PMID 36331819)
- [perfluorooctane sulfonic acid co-treated with Cellulose] results in increased expression of SLC15A2 mRNA (PMID 36331819)
- [perfluorooctane sulfonic acid co-treated with Cellulose] results in increased expression of SLC15A3 mRNA (PMID 36331819)
- [perfluorooctane sulfonic acid co-treated with Cellulose] results in decreased expression of SLC15A5 mRNA (PMID 36331819)
- [perfluorooctane sulfonic acid co-treated with Cellulose] results in decreased expression of SLC16A1 mRNA (PMID 36331819)
- [perfluorooctane sulfonic acid co-treated with Cellulose] results in decreased expression of SLC16A10 mRNA (PMID 36331819)
- [perfluorooctane sulfonic acid co-treated with Cellulose] results in decreased expression of SLC16A2 mRNA (PMID 36331819)
- [perfluorooctane sulfonic acid co-treated with Cellulose] results in increased expression of SLC16A7 mRNA (PMID 36331819)
- [perfluorooctane sulfonic acid co-treated with Cellulose] results in decreased expression of SLC17A1 mRNA (PMID 36331819)
- [perfluorooctane sulfonic acid co-treated with Cellulose] results in decreased expression of SLC17A2 mRNA (PMID 36331819)
- [perfluorooctane sulfonic acid co-treated with Cellulose] results in decreased expression of SLC17A5 mRNA (PMID 36331819)
- [perfluorooctane sulfonic acid co-treated with Cellulose] results in decreased expression of SLC17A8 mRNA (PMID 36331819)
- [perfluorooctane sulfonic acid co-treated with Cellulose] results in increased expression of SLC18A1 mRNA (PMID 36331819)
- [perfluorooctane sulfonic acid co-treated with Cellulose] results in increased expression of SLC19A1 mRNA (PMID 36331819)
- [perfluorooctane sulfonic acid co-treated with Cellulose] results in decreased expression of SLC19A2 mRNA (PMID 36331819)
- [perfluorooctane sulfonic acid co-treated with Cellulose] results in increased expression of SLC1A1 mRNA (PMID 36331819)
- [perfluorooctane sulfonic acid co-treated with Cellulose] results in decreased expression of SLC1A2 mRNA (PMID 36331819)
- [perfluorooctane sulfonic acid co-treated with Cellulose] results in increased expression of SLC1A4 mRNA (PMID 36331819)
- [perfluorooctane sulfonic acid co-treated with Cellulose] results in decreased expression of SLC22A1 mRNA (PMID 36331819)
- [perfluorooctane sulfonic acid co-treated with Cellulose] results in increased expression of SLC22A15 mRNA (PMID 36331819)
- [perfluorooctane sulfonic acid co-treated with Cellulose] results in increased expression of SLC22A18 mRNA (PMID 36331819)
- [perfluorooctane sulfonic acid co-treated with Cellulose] results in decreased expression of SLC22A23 mRNA (PMID 36331819)
- [perfluorooctane sulfonic acid co-treated with Cellulose] results in increased expression of SLC22A27 mRNA (PMID 36331819)
- [perfluorooctane sulfonic acid co-treated with Cellulose] results in decreased expression of SLC22A28 mRNA (PMID 36331819)
- [perfluorooctane sulfonic acid co-treated with Cellulose] results in decreased expression of SLC22A30 mRNA (PMID 36331819)
- [perfluorooctane sulfonic acid co-treated with Cellulose] results in decreased expression of SLC22A7 mRNA (PMID 36331819)
- [perfluorooctane sulfonic acid co-treated with Cellulose] results in increased expression of SLC25A10 mRNA (PMID 36331819)
- [perfluorooctane sulfonic acid co-treated with Cellulose] results in increased expression of SLC25A11 mRNA (PMID 36331819)
- [perfluorooctane sulfonic acid co-treated with Cellulose] results in decreased expression of SLC25A12 mRNA (PMID 36331819)
- [perfluorooctane sulfonic acid co-treated with Cellulose] results in decreased expression of SLC25A13 mRNA (PMID 36331819)
- [perfluorooctane sulfonic acid co-treated with Cellulose] results in decreased expression of SLC25A15 mRNA (PMID 36331819)
- [perfluorooctane sulfonic acid co-treated with Cellulose] results in decreased expression of SLC25A16 mRNA (PMID 36331819)
- [perfluorooctane sulfonic acid co-treated with Cellulose] results in decreased expression of SLC25A22 mRNA (PMID 36331819)
- [perfluorooctane sulfonic acid co-treated with Cellulose] results in decreased expression of SLC25A25 mRNA (PMID 36331819)
- [perfluorooctane sulfonic acid co-treated with Cellulose] results in increased expression of SLC25A26 mRNA (PMID 36331819)
- [perfluorooctane sulfonic acid co-treated with Cellulose] results in decreased expression of SLC25A30 mRNA (PMID 36331819)
- [perfluorooctane sulfonic acid co-treated with Cellulose] results in increased expression of SLC25A37 mRNA (PMID 36331819)
- [perfluorooctane sulfonic acid co-treated with Cellulose] results in increased expression of SLC25A39 mRNA (PMID 36331819)
- [perfluorooctane sulfonic acid co-treated with Cellulose] results in decreased expression of SLC25A42 mRNA (PMID 36331819)
- [perfluorooctane sulfonic acid co-treated with Cellulose] results in decreased expression of SLC25A44 mRNA (PMID 36331819)
- [perfluorooctane sulfonic acid co-treated with Cellulose] results in decreased expression of SLC25A45 mRNA (PMID 36331819)
- [perfluorooctane sulfonic acid co-treated with Cellulose] results in decreased expression of SLC25A47 mRNA (PMID 36331819)
- [perfluorooctane sulfonic acid co-treated with Cellulose] results in increased expression of SLC25A5 mRNA (PMID 36331819)
- [perfluorooctane sulfonic acid co-treated with Cellulose] results in decreased expression of SLC26A1 mRNA (PMID 36331819)
- [perfluorooctane sulfonic acid co-treated with Cellulose] results in increased expression of SLC27A1 mRNA (PMID 36331819)
- [perfluorooctane sulfonic acid co-treated with Cellulose] results in increased expression of SLC27A4 mRNA (PMID 36331819)
- [perfluorooctane sulfonic acid co-treated with Cellulose] results in decreased expression of SLC27A5 mRNA (PMID 36331819)
- [perfluorooctane sulfonic acid co-treated with Cellulose] results in increased expression of SLC28A1 mRNA (PMID 36331819)
- [perfluorooctane sulfonic acid co-treated with Cellulose] results in decreased expression of SLC29A1 mRNA (PMID 36331819)
- [perfluorooctane sulfonic acid co-treated with Cellulose] results in decreased expression of SLC2A2 mRNA (PMID 36331819)
- [perfluorooctane sulfonic acid co-treated with Cellulose] results in decreased expression of SLC2A8 mRNA (PMID 36331819)
- [perfluorooctane sulfonic acid co-treated with Cellulose] results in increased expression of SLC2A9 mRNA (PMID 36331819)
- [perfluorooctane sulfonic acid co-treated with Cellulose] results in decreased expression of SLC30A10 mRNA (PMID 36331819)
- [perfluorooctane sulfonic acid co-treated with Cellulose] results in decreased expression of SLC30A3 mRNA (PMID 36331819)
- [perfluorooctane sulfonic acid co-treated with Cellulose] results in decreased expression of SLC30A5 mRNA (PMID 36331819)
- [perfluorooctane sulfonic acid co-treated with Cellulose] results in decreased expression of SLC31A1 mRNA (PMID 36331819)
- [perfluorooctane sulfonic acid co-treated with Cellulose] results in decreased expression of SLC35A3 mRNA (PMID 36331819)
- [perfluorooctane sulfonic acid co-treated with Cellulose] results in increased expression of SLC35A4 mRNA (PMID 36331819)
- [perfluorooctane sulfonic acid co-treated with Cellulose] results in increased expression of SLC35A5 mRNA (PMID 36331819)
- [perfluorooctane sulfonic acid co-treated with Cellulose] results in decreased expression of SLC35B2 mRNA (PMID 36331819)
- [perfluorooctane sulfonic acid co-treated with Cellulose] results in increased expression of SLC35B3 mRNA (PMID 36331819)
- [perfluorooctane sulfonic acid co-treated with Cellulose] results in decreased expression of SLC35B4 mRNA (PMID 36331819)
- [perfluorooctane sulfonic acid co-treated with Cellulose] results in increased expression of SLC35C2 mRNA (PMID 36331819)
- [perfluorooctane sulfonic acid co-treated with Cellulose] results in increased expression of SLC35D1 mRNA (PMID 36331819)
- [perfluorooctane sulfonic acid co-treated with Cellulose] results in increased expression of SLC35D2 mRNA (PMID 36331819)
- [perfluorooctane sulfonic acid co-treated with Cellulose] results in decreased expression of SLC35E1 mRNA (PMID 36331819)
- [perfluorooctane sulfonic acid co-treated with Cellulose] results in decreased expression of SLC35E2 mRNA (PMID 36331819)
- [perfluorooctane sulfonic acid co-treated with Cellulose] results in decreased expression of SLC35E3 mRNA (PMID 36331819)
- [perfluorooctane sulfonic acid co-treated with Cellulose] results in increased expression of SLC35F2 mRNA (PMID 36331819)
- [perfluorooctane sulfonic acid co-treated with Cellulose] results in increased expression of SLC35F5 mRNA (PMID 36331819)
- [perfluorooctane sulfonic acid co-treated with Cellulose] results in increased expression of SLC37A1 mRNA (PMID 36331819)
- [perfluorooctane sulfonic acid co-treated with Cellulose] results in decreased expression of SLC37A3 mRNA (PMID 36331819)
- [perfluorooctane sulfonic acid co-treated with Cellulose] results in decreased expression of SLC38A2 mRNA (PMID 36331819)
- [perfluorooctane sulfonic acid co-treated with Cellulose] results in decreased expression of SLC38A3 mRNA (PMID 36331819)
- [perfluorooctane sulfonic acid co-treated with Cellulose] results in increased expression of SLC39A11 mRNA (PMID 36331819)
- [perfluorooctane sulfonic acid co-treated with Cellulose] results in decreased expression of SLC39A14 mRNA (PMID 36331819)
- [perfluorooctane sulfonic acid co-treated with Cellulose] results in increased expression of SLC39A4 mRNA (PMID 36331819)
- [perfluorooctane sulfonic acid co-treated with Cellulose] results in increased expression of SLC39A5 mRNA (PMID 36331819)
- [perfluorooctane sulfonic acid co-treated with Cellulose] results in decreased expression of SLC39A8 mRNA (PMID 36331819)
- [perfluorooctane sulfonic acid co-treated with Cellulose] results in decreased expression of SLC39A9 mRNA (PMID 36331819)
- [perfluorooctane sulfonic acid co-treated with Cellulose] results in increased expression of SLC3A2 mRNA (PMID 36331819)
- [perfluorooctane sulfonic acid co-treated with Cellulose] results in decreased expression of SLC40A1 mRNA (PMID 36331819)
- [perfluorooctane sulfonic acid co-treated with Cellulose] results in decreased expression of SLC43A1 mRNA (PMID 36331819)
- [perfluorooctane sulfonic acid co-treated with Cellulose] results in increased expression of SLC44A3 mRNA (PMID 36331819)
- [perfluorooctane sulfonic acid co-treated with Cellulose] results in decreased expression of SLC45A3 mRNA (PMID 36331819)
- [perfluorooctane sulfonic acid co-treated with Cellulose] results in increased expression of SLC48A1 mRNA (PMID 36331819)
- [perfluorooctane sulfonic acid co-treated with Cellulose] results in increased expression of SLC49A3 mRNA (PMID 36331819)
- [perfluorooctane sulfonic acid co-treated with Cellulose] results in decreased expression of SLC4A4 mRNA (PMID 36331819)
- [perfluorooctane sulfonic acid co-treated with Cellulose] results in decreased expression of SLC4A8 mRNA (PMID 36331819)
- [perfluorooctane sulfonic acid co-treated with Cellulose] results in increased expression of SLC52A2 mRNA (PMID 36331819)
- [perfluorooctane sulfonic acid co-treated with Cellulose] results in increased expression of SLC5A6 mRNA (PMID 36331819)
- [perfluorooctane sulfonic acid co-treated with Cellulose] results in decreased expression of SLC66A2 mRNA (PMID 36331819)
- [perfluorooctane sulfonic acid co-treated with Cellulose] results in decreased expression of SLC6A12 mRNA (PMID 36331819)
- [perfluorooctane sulfonic acid co-treated with Cellulose] results in increased expression of SLC6A13 mRNA (PMID 36331819)
- [perfluorooctane sulfonic acid co-treated with Cellulose] results in increased expression of SLC6A16 mRNA (PMID 36331819)
- [perfluorooctane sulfonic acid co-treated with Cellulose] results in increased expression of SLC6A8 mRNA (PMID 36331819)
- [perfluorooctane sulfonic acid co-treated with Cellulose] results in increased expression of SLC6A9 mRNA (PMID 36331819)
- [perfluorooctane sulfonic acid co-treated with Cellulose] results in increased expression of SLC7A11 mRNA (PMID 36331819)
- [perfluorooctane sulfonic acid co-treated with Cellulose] results in decreased expression of SLC7A2 mRNA (PMID 36331819)
- [perfluorooctane sulfonic acid co-treated with Cellulose] results in decreased expression of SLC7A7 mRNA (PMID 36331819)
- [perfluorooctane sulfonic acid co-treated with Cellulose] results in increased expression of SLC7A8 mRNA (PMID 36331819)
- [perfluorooctane sulfonic acid co-treated with Cellulose] results in increased expression of SLC9A8 mRNA (PMID 36331819)
- [perfluorooctane sulfonic acid co-treated with Cellulose] results in decreased expression of SLCO1A1 mRNA (PMID 36331819)
- [perfluorooctane sulfonic acid co-treated with Cellulose] results in decreased expression of SLCO1B2 mRNA (PMID 36331819)
- [perfluorooctane sulfonic acid co-treated with Cellulose] results in decreased expression of SLCO1C1 mRNA (PMID 36331819)
- [perfluorooctane sulfonic acid co-treated with Cellulose] results in decreased expression of SLCO2B1 mRNA (PMID 36331819)
- [perfluorooctane sulfonic acid co-treated with Cellulose] results in increased expression of SLFN2 mRNA (PMID 36331819)
- [perfluorooctane sulfonic acid co-treated with Cellulose] results in decreased expression of SLK mRNA (PMID 36331819)
- [perfluorooctane sulfonic acid co-treated with Cellulose] results in increased expression of SLPI mRNA (PMID 36331819)
- [perfluorooctane sulfonic acid co-treated with Cellulose] results in decreased expression of SLTM mRNA (PMID 36331819)
- [perfluorooctane sulfonic acid co-treated with Cellulose] results in decreased expression of SLU7 mRNA (PMID 36331819)
- [perfluorooctane sulfonic acid co-treated with Cellulose] results in increased expression of SLX9 mRNA (PMID 36331819)
- [perfluorooctane sulfonic acid co-treated with Cellulose] results in decreased expression of SMAD4 mRNA (PMID 36331819)
- [perfluorooctane sulfonic acid co-treated with Cellulose] results in decreased expression of SMAD5 mRNA (PMID 36331819)
- [perfluorooctane sulfonic acid co-treated with Cellulose] results in decreased expression of SMAD7 mRNA (PMID 36331819)
- [perfluorooctane sulfonic acid co-treated with Cellulose] results in decreased expression of SMAD9 mRNA (PMID 36331819)
- [perfluorooctane sulfonic acid co-treated with Cellulose] results in decreased expression of SMAGP mRNA (PMID 36331819)
- [perfluorooctane sulfonic acid co-treated with Cellulose] results in increased expression of SMARCB1 mRNA (PMID 36331819)
- [perfluorooctane sulfonic acid co-treated with Cellulose] results in decreased expression of SMARCC2 mRNA (PMID 36331819)
- [perfluorooctane sulfonic acid co-treated with Cellulose] results in decreased expression of SMARCD2 mRNA (PMID 36331819)
- [perfluorooctane sulfonic acid co-treated with Cellulose] results in decreased expression of SMC3 mRNA (PMID 36331819)
- [perfluorooctane sulfonic acid co-treated with Cellulose] results in decreased expression of SMG5 mRNA (PMID 36331819)
- [perfluorooctane sulfonic acid co-treated with Cellulose] results in decreased expression of SMG7 mRNA (PMID 36331819)
- [perfluorooctane sulfonic acid co-treated with Cellulose] results in decreased expression of SMG8 mRNA (PMID 36331819)
- [perfluorooctane sulfonic acid co-treated with Cellulose] results in decreased expression of SMIM1 mRNA (PMID 36331819)
- [perfluorooctane sulfonic acid co-treated with Cellulose] results in decreased expression of SMIM10L1 mRNA (PMID 36331819)
- [perfluorooctane sulfonic acid co-treated with Cellulose] results in increased expression of SMIM12 mRNA (PMID 36331819)
- [perfluorooctane sulfonic acid co-treated with Cellulose] results in increased expression of SMIM22 mRNA (PMID 36331819)
- [perfluorooctane sulfonic acid co-treated with Cellulose] results in increased expression of SMN1 mRNA (PMID 36331819)
- [perfluorooctane sulfonic acid co-treated with Cellulose] results in increased expression of SMO mRNA (PMID 36331819)
- [perfluorooctane sulfonic acid co-treated with Cellulose] results in decreased expression of SMOC1 mRNA (PMID 36331819)
- [perfluorooctane sulfonic acid co-treated with Cellulose] results in increased expression of SMOC2 mRNA (PMID 36331819)
- [perfluorooctane sulfonic acid co-treated with Cellulose] results in increased expression of SMOX mRNA (PMID 36331819)
- [perfluorooctane sulfonic acid co-treated with Cellulose] results in increased expression of SMPD2 mRNA (PMID 36331819)
- [perfluorooctane sulfonic acid co-treated with Cellulose] results in increased expression of SMPD3 mRNA (PMID 36331819)
- [perfluorooctane sulfonic acid co-treated with Cellulose] results in increased expression of SMPDL3A mRNA (PMID 36331819)
- [perfluorooctane sulfonic acid co-treated with Cellulose] results in increased expression of SMS mRNA (PMID 36331819)
- [perfluorooctane sulfonic acid co-treated with Cellulose] results in decreased expression of SMURF2 mRNA (PMID 36331819)
- [perfluorooctane sulfonic acid co-treated with Cellulose] results in decreased expression of SMYD1 mRNA (PMID 36331819)
- [perfluorooctane sulfonic acid co-treated with Cellulose] results in increased expression of SMYD3 mRNA (PMID 36331819)
- [perfluorooctane sulfonic acid co-treated with Cellulose] results in increased expression of SMYD4 mRNA (PMID 36331819)
- [perfluorooctane sulfonic acid co-treated with Cellulose] results in increased expression of SMYD5 mRNA (PMID 36331819)
- [perfluorooctane sulfonic acid co-treated with Cellulose] results in increased expression of SNAI2 mRNA (PMID 36331819)
- [perfluorooctane sulfonic acid co-treated with Cellulose] results in decreased expression of SNAP47 mRNA (PMID 36331819)
- [perfluorooctane sulfonic acid co-treated with Cellulose] results in increased expression of SNAPC2 mRNA (PMID 36331819)
- [perfluorooctane sulfonic acid co-treated with Cellulose] results in increased expression of SNAPIN mRNA (PMID 36331819)
- [perfluorooctane sulfonic acid co-treated with Cellulose] results in decreased expression of SNED1 mRNA (PMID 36331819)
- [perfluorooctane sulfonic acid co-treated with Cellulose] results in increased expression of SNHG18 mRNA (PMID 36331819)
- [perfluorooctane sulfonic acid co-treated with Cellulose] results in increased expression of SNHG6 mRNA (PMID 36331819)
- [perfluorooctane sulfonic acid co-treated with Cellulose] results in decreased expression of SNORD91A mRNA (PMID 36331819)
- [perfluorooctane sulfonic acid co-treated with Cellulose] results in decreased expression of SNRK mRNA (PMID 36331819)
- [perfluorooctane sulfonic acid co-treated with Cellulose] results in increased expression of SNRNP48 mRNA (PMID 36331819)
- [perfluorooctane sulfonic acid co-treated with Cellulose] results in increased expression of SNRPA mRNA (PMID 36331819)
- [perfluorooctane sulfonic acid co-treated with Cellulose] results in increased expression of SNRPD1 mRNA (PMID 36331819)
- [perfluorooctane sulfonic acid co-treated with Cellulose] results in increased expression of SNRPD2 mRNA (PMID 36331819)
- [perfluorooctane sulfonic acid co-treated with Cellulose] results in increased expression of SNRPD3 mRNA (PMID 36331819)
- [perfluorooctane sulfonic acid co-treated with Cellulose] results in increased expression of SNRPN mRNA (PMID 36331819)
- [perfluorooctane sulfonic acid co-treated with Cellulose] results in increased expression of SNTA1 mRNA (PMID 36331819)
- [perfluorooctane sulfonic acid co-treated with Cellulose] results in decreased expression of SNTB1 mRNA (PMID 36331819)
- [perfluorooctane sulfonic acid co-treated with Cellulose] results in decreased expression of SNTG2 mRNA (PMID 36331819)
- [perfluorooctane sulfonic acid co-treated with Cellulose] results in increased expression of SNU13 mRNA (PMID 36331819)
- [perfluorooctane sulfonic acid co-treated with Cellulose] results in increased expression of SNX10 mRNA (PMID 36331819)
- [perfluorooctane sulfonic acid co-treated with Cellulose] results in decreased expression of SNX17 mRNA (PMID 36331819)
- [perfluorooctane sulfonic acid co-treated with Cellulose] results in decreased expression of SNX29 mRNA (PMID 36331819)
- [perfluorooctane sulfonic acid co-treated with Cellulose] results in increased expression of SNX5 mRNA (PMID 36331819)
- [perfluorooctane sulfonic acid co-treated with Cellulose] results in increased expression of SNX6 mRNA (PMID 36331819)
- [perfluorooctane sulfonic acid co-treated with Cellulose] results in increased expression of SOAT2 mRNA (PMID 36331819)
- [perfluorooctane sulfonic acid co-treated with Cellulose] results in decreased expression of SOCS2 mRNA (PMID 36331819)
- [perfluorooctane sulfonic acid co-treated with Cellulose] results in decreased expression of SOCS3 mRNA (PMID 36331819)
- [perfluorooctane sulfonic acid co-treated with Cellulose] results in decreased expression of SOCS4 mRNA (PMID 36331819)
- [perfluorooctane sulfonic acid co-treated with Cellulose] results in increased expression of SOD2 mRNA (PMID 36331819)
- [perfluorooctane sulfonic acid co-treated with Cellulose] results in decreased expression of SON mRNA (PMID 36331819)
- [perfluorooctane sulfonic acid co-treated with Cellulose] results in decreased expression of SORBS1 mRNA (PMID 36331819)
- [perfluorooctane sulfonic acid co-treated with Cellulose] results in decreased expression of SORT1 mRNA (PMID 36331819)
- [perfluorooctane sulfonic acid co-treated with Cellulose] results in decreased expression of SOS2 mRNA (PMID 36331819)
- [perfluorooctane sulfonic acid co-treated with Cellulose] results in increased expression of SOX12 mRNA (PMID 36331819)
- [perfluorooctane sulfonic acid co-treated with Cellulose] results in increased expression of SOX18 mRNA (PMID 36331819)
- [perfluorooctane sulfonic acid co-treated with Cellulose] results in decreased expression of SOX5 mRNA (PMID 36331819)
- [perfluorooctane sulfonic acid co-treated with Cellulose] results in decreased expression of SOX6OS mRNA (PMID 36331819)
- [perfluorooctane sulfonic acid co-treated with Cellulose] results in increased expression of SOX7 mRNA (PMID 36331819)
- [perfluorooctane sulfonic acid co-treated with Cellulose] results in increased expression of SP110 mRNA (PMID 36331819)
- [perfluorooctane sulfonic acid co-treated with Cellulose] results in decreased expression of SPAG9 mRNA (PMID 36331819)
- [perfluorooctane sulfonic acid co-treated with Cellulose] results in increased expression of SPARC mRNA (PMID 36331819)
- [perfluorooctane sulfonic acid co-treated with Cellulose] results in decreased expression of SPATC1L mRNA (PMID 36331819)
- [perfluorooctane sulfonic acid co-treated with Cellulose] results in increased expression of SPATS2 mRNA (PMID 36331819)
- [perfluorooctane sulfonic acid co-treated with Cellulose] results in increased expression of SPC24 mRNA (PMID 36331819)
- [perfluorooctane sulfonic acid co-treated with Cellulose] results in decreased expression of SPEN mRNA (PMID 36331819)
- [perfluorooctane sulfonic acid co-treated with Cellulose] results in decreased expression of SPG11 mRNA (PMID 36331819)
- [perfluorooctane sulfonic acid co-treated with Cellulose] results in increased expression of SPG21 mRNA (PMID 36331819)
- [perfluorooctane sulfonic acid co-treated with Cellulose] results in increased expression of SPG7 mRNA (PMID 36331819)
- [perfluorooctane sulfonic acid co-treated with Cellulose] results in decreased expression of SPHK2 mRNA (PMID 36331819)
- [perfluorooctane sulfonic acid co-treated with Cellulose] results in increased expression of SPI1 mRNA (PMID 36331819)
- [perfluorooctane sulfonic acid co-treated with Cellulose] results in increased expression of SPIC mRNA (PMID 36331819)
- [perfluorooctane sulfonic acid co-treated with Cellulose] results in decreased expression of SPIN1 mRNA (PMID 36331819)
- [perfluorooctane sulfonic acid co-treated with Cellulose] results in increased expression of SPINT2 mRNA (PMID 36331819)
- [perfluorooctane sulfonic acid co-treated with Cellulose] results in increased expression of SPIRE2 mRNA (PMID 36331819)
- [perfluorooctane sulfonic acid co-treated with Cellulose] results in increased expression of SPNS2 mRNA (PMID 36331819)
- [perfluorooctane sulfonic acid co-treated with Cellulose] results in increased expression of SPNS3 mRNA (PMID 36331819)
- [perfluorooctane sulfonic acid co-treated with Cellulose] results in decreased expression of SPOP mRNA (PMID 36331819)
- [perfluorooctane sulfonic acid co-treated with Cellulose] results in decreased expression of SPPL2A mRNA (PMID 36331819)
- [perfluorooctane sulfonic acid co-treated with Cellulose] results in increased expression of SPRED1 mRNA (PMID 36331819)
- [perfluorooctane sulfonic acid co-treated with Cellulose] results in increased expression of SPRR1A mRNA (PMID 36331819)
- [perfluorooctane sulfonic acid co-treated with Cellulose] results in decreased expression of SPRTN mRNA (PMID 36331819)
- [perfluorooctane sulfonic acid co-treated with Cellulose] results in increased expression of SPRYD7 mRNA (PMID 36331819)
- [perfluorooctane sulfonic acid co-treated with Cellulose] results in increased expression of SPTAN1 mRNA (PMID 36331819)
